Organism: Listeria monocytogenes serovar 1/2a (strain ATCC BAA-679 / EGD-e)

Sub-pathway: N-acetyl-alpha-D-glucosamine 1-phosphate from alpha-D-glucosamine 6-phosphate (route II)
Step 2 of 2: Bifunctional protein GlmU, gene glmU (lmo0198), UniProt Q8YAD4, EC 2.7.7.23, 2.3.1.157
  alpha-D-glucosamine 1-phosphate + acetyl-CoA = N-acetyl-alpha-D-glucosamine 1-phosphate + CoA + H(+) [RHEA:13725]
  N-acetyl-alpha-D-glucosamine 1-phosphate + UTP + H(+) = UDP-N-acetyl-alpha-D-glucosamine + diphosphate [RHEA:13509]
  Cofactors: Mg(2+)
  Location: Cytoplasm
  Function: Catalyzes the last two sequential reactions in the de novo biosynthetic pathway for UDP-N-acetylglucosamine (UDP-GlcNAc). The C-terminal domain catalyzes the transfer of acetyl group from acetyl coenzyme A to glucosamine-1-phosphate (GlcN-1-P) to produce N-acetylglucosamine-1-phosphate (GlcNAc-1-P), which is converted into UDP-GlcNAc by the transfer of uridine 5-monophosphate (from uridine 5-triphosphate), a reaction catalyzed by the N-terminal domain.
  Evidence for the pathway: by sequence model

Sub-pathway: UDP-N-acetyl-alpha-D-glucosamine from N-acetyl-alpha-D-glucosamine 1-phosphate
Step 1 of 1: Bifunctional protein GlmU, gene glmU (lmo0198), UniProt Q8YAD4, EC 2.7.7.23, 2.3.1.157
  alpha-D-glucosamine 1-phosphate + acetyl-CoA = N-acetyl-alpha-D-glucosamine 1-phosphate + CoA + H(+) [RHEA:13725]
  N-acetyl-alpha-D-glucosamine 1-phosphate + UTP + H(+) = UDP-N-acetyl-alpha-D-glucosamine + diphosphate [RHEA:13509]
  Cofactors: Mg(2+)
  Location: Cytoplasm
  Function: Catalyzes the last two sequential reactions in the de novo biosynthetic pathway for UDP-N-acetylglucosamine (UDP-GlcNAc). The C-terminal domain catalyzes the transfer of acetyl group from acetyl coenzyme A to glucosamine-1-phosphate (GlcN-1-P) to produce N-acetylglucosamine-1-phosphate (GlcNAc-1-P), which is converted into UDP-GlcNAc by the transfer of uridine 5-monophosphate (from uridine 5-triphosphate), a reaction catalyzed by the N-terminal domain.
  Evidence for the pathway: by sequence model

Pathway: UDP-N-acetyl-alpha-D-glucosamine biosynthesis (nucleotide-sugar biosynthesis) in Listeria monocytogenes serovar 1/2a (strain ATCC BAA-679 / EGD-e).
